benzanthracene-8,9-dihydrodiol
Homo sapiens, Comparative Toxicogenomics Database, MeSH C021626

Effects on cell and tissue processes:
- [[Carbon Monoxide results in decreased xenobiotic catabolic process] which results in decreased metabolism of benz(a)anthracene] which results in decreased chemical synthesis of benzanthracene-8,9-dihydrodiol, in Bone Marrow, Cells, Cultured (PMID 8620577)
- [[Piperonyl Butoxide results in decreased xenobiotic catabolic process] which results in decreased metabolism of benz(a)anthracene] which results in decreased chemical synthesis of benzanthracene-8,9-dihydrodiol, in Bone Marrow, Cells, Cultured (PMID 8620577)
